Ortholog: damage-control phosphatase, subfamily III
KEGG ortholog K23114
Symbol: ARMT1
EC: 3.1.3.-

[Functional classification]
* KEGG Orthology (KO) > Not Included in Pathway or Brite > Unclassified: metabolism > Enzymes with EC numbers

[Genes in model organisms]
* Homo sapiens (human): DCPH1
* Mus musculus (house mouse): Dcph1
* Drosophila melanogaster (fruit fly): CG11474, CG11475, CG2921, CG4161
* Caenorhabditis elegans (nematode): F31D4.2
* Saccharomyces cerevisiae (budding yeast): YMR027W
* Rattus norvegicus (rat): Dcph1
* Danio rerio (zebrafish): dcph1
* Schizosaccharomyces pombe (fission yeast): duf89, duf8901

[References]
* Huang L et al. A family of metal-dependent phosphatases implicated in metabolite damage-control. Nat Chem Biol 12:621-7 (2016) doi:10.1038/nchembio.2108
